Reaction: (Z)-tetradec-7-enoyl-[acyl-carrier protein] + 1-(7Z-tetradecenoyl)-sn-glycero-3-phosphate(2-) = ACP + 1,2-ditetradec-7-enoyl-sn-glycerol 3-phosphate
Not balanced or not checked.
Compounds:
- (Z)-tetradec-7-enoyl-[acyl-carrier protein] (MNXM1469; chebi:76519), C14H25OS*, charge 0, SMILES [*]SC(=O)CCCCC/C=C\CCCCCC
- 1-(7Z-tetradecenoyl)-sn-glycero-3-phosphate(2-) (MNXM91053; chebi:234301), C17H31O7P, charge -2, SMILES CCCCCC/C=C\CCCCCC(=O)OC[C@@H](O)COP(=O)([O-])[O-]
- ACP (MNXM740696; seedM:cpd11493)
- 1,2-ditetradec-7-enoyl-sn-glycerol 3-phosphate (MNXM90512; biggM:pa141), C31H56O8P, charge -1, SMILES CCCCCCC=CCCCCCC(=O)OCC(COP(=O)([O-])O)OC(=O)CCCCCC=CCCCCCC

The same reaction in each source database:
- ModelSEED: H+ + Tetradecenoyl-ACP + 1-tetradec-7-enoyl-sn-glycerol 3-phosphate = ACP + 1,2-ditetradec-7-enoyl-sn-glycerol 3-phosphate

Names: 1-tetradec-7-enoyl-sn-glycerol 3-phosphate O-acyltransferase (n-C14:1); AGPAT141; 1-acylglycerol-3-phosphate O-acyltransferase
EC numbers: 2.3.1.51 (1-acylglycerol-3-phosphate O-acyltransferase)
Source identifiers: ModelSEED rxn08085
MetaNetX MNXR135725
